MNXR160483: Transport of 1-Heptadecanoylglycerophosphoethanolamine (C17:0 Pe)

Reaction: H(+) (MNXM1) [side 1] + ADP (MNXM40333) [side 1] + 1-Heptadecanoylglycerophosphoethanolamine (C17:0 Pe) (MNXM744824) [side 2] + phosphate (MNXM9) [side 1] = ATP (MNXM3) [side 1] + 1-Heptadecanoylglycerophosphoethanolamine (C17:0 Pe) (MNXM744824) [side 1] + H2O (WATER) [side 1]
Mass and charge balanced. Transport between compartments.
Compounds:
- H(+) (MNXM1; mnx:PROTON), H, charge 1, SMILES [H+]
- ADP (MNXM40333; chebi:456216), C10H12N5O10P2, charge -3, SMILES NC1=NC=NC2=C1N=CN2[C@@H]1O[C@H](COP(=O)([O-])OP(=O)([O-])[O-])[C@@H](O)[C@H]1O
- 1-Heptadecanoylglycerophosphoethanolamine (C17:0 Pe) (MNXM744824; biggM:pe17_hs), C22H46NO7P, charge 0, SMILES CCCCCCCCCCCCCCCCC(=O)OCC(O)COP(=O)(O)OCCN
- phosphate (MNXM9; chebi:43474), HO4P, charge -2, SMILES [H]OP(=O)([O-])[O-]
- ATP (MNXM3; chebi:30616), C10H12N5O13P3, charge -4, SMILES NC1=NC=NC2=C1N=CN2[C@@H]1O[C@H](COP(=O)([O-])OP(=O)([O-])OP(=O)([O-])[O-])[C@@H](O)[C@H]1O
- H2O (WATER; mnx:WATER), H2O, charge 0, SMILES [H]O[H]

The same reaction in each source database:
- BiGG PE17_HSABCt (Transport of 1-Heptadecanoylglycerophosphoethanolamine (C17:0 Pe)): ADP C10H12N5O10P2 [cytosol] + H+ [cytosol] + Phosphate [cytosol] + 1-Heptadecanoylglycerophosphoethanolamine (C17:0 Pe) [extracellular] = ATP C10H12N5O13P3 [cytosol] + H2O H2O [cytosol] + 1-Heptadecanoylglycerophosphoethanolamine (C17:0 Pe) [cytosol]
- VMH PE17_HSABCt: Water [cytosol] + ATP [cytosol] + 1-Heptadecanoylglycerophosphoethanolamine (C17:0 Pe) [cytosol] => h [cytosol] + ADP [cytosol] + hydrogenphosphate [cytosol] + 1-Heptadecanoylglycerophosphoethanolamine (C17:0 Pe) [extracellular]
